Inhibition of Calcineurin Activity Leading to Impaired T-Cell Dependent Antibody Response
Adverse outcome pathway 154, AOP-Wiki. Short name: Immunosuppression
OECD status: WPHA/WNT Endorsed

Abstract:
Calcineurin (CN), a protein phosphatase, is known to impair immune function when its phosphatase activation is inhibited. The relationship between CN and immune functions is well understood, and immunosuppressants that work by inhibiting CN have been developed.
CN inhibitors (CNIs) inhibit CN phosphatase activity to suppress many kinds of immune functions and have been used to prevent hyper immune reactions such as rejection and graft versus host disease (GVHD), and treat autoimmune and allergic disorders such as psoriasis and atopic dermatitis. On the other hand, CNIs are reported to induce immunosuppression-derived adverse effects such as increased frequency and/or severity of infections and increased tumor incidences. CNIs might affect several T-cell derived immune functions to induce compromised host. Among the affected immune functions, T-cell dependent antibody response (TDAR) is an important factor to resist infections and thought to be the useful endpoint on evaluating immunotoxicity of chemicals; therefore, this AOP describes the linkage between the inhibition of CN activity and impairment of TDAR.
CN activity is inhibited when stressors bind to CN with their respective immunophilins, which interferes with the nuclear localization of nuclear factor of activated T cells (NFAT), a substrate of CN. As a result, the formation of functional NFAT complexes with activator protein-1 (AP-1) that bind at the site of IL-2, IL-4 and other T cell -derived cytokine promoters is reduced, thereby suppressing production of these cytokines. Among the affected cytokines from each of the helper T cell subsets, reduced production of IL-2 and IL-4 affects the proliferation and differentiation of B-cells to suppress TDAR.
We have identified a number of key events along this pathway and determined the key event relationships, based on which we have created an AOP for inhibition of CN activity leading to impaired TDAR.
Since CN is produced in a vast variety of species, this AOP might be applicable to many mammal species, including humans and rodents.

Events in order:
1. Molecular initiating event: Inhibition, Calcineurin Activity [molecular level]
2. Key event: Interference, nuclear localization of NFAT [molecular level]
3. Key event: Reduction, NFAT/AP-1 complex formation [cellular level]
4. Key event: Suppression, IL-2 and IL-4 production [cellular level]
5. Adverse outcome: Impairment, T-cell dependent antibody response [individual level]

Causal links:
- Inhibition, Calcineurin Activity leads to Interference, nuclear localization of NFAT (adjacent, evidence moderate, quantitative understanding moderate)
- Interference, nuclear localization of NFAT leads to Reduction, NFAT/AP-1 complex formation (adjacent, evidence high, quantitative understanding high)
- Reduction, NFAT/AP-1 complex formation leads to Suppression, IL-2 and IL-4 production (adjacent, evidence high, quantitative understanding high)
- Suppression, IL-2 and IL-4 production leads to Impairment, T-cell dependent antibody response (adjacent, evidence high, quantitative understanding high)

Prototypical stressors: Tacrolimus (also FK506) (CAS 104987-11-3); Cyclosporin; Pimecrolimus (CAS 137071-32-0); Gossypol (CAS 303-45-7); Kaempferol (CAS 520-18-3); Dodecylbenzene sulfonate; Dibefurin; Ascomycin; 1,5-dibenzoyloxymethyl-norcantharidin

Taxa (evidence): Homo sapiens (high), Mus musculus (high), Macaca fascicularis (high), Rattus norvegicus (high)
Life stages: All life stages (moderate)
Sex: Unspecific (high)

Background:
Although there are other stressors that inhibit CN activity, this AOP is mainly based on an understanding of immunosuppression caused by the complex of FK506 and FKBP12 and cyclophilin and CsA, on which a significant body of scientific literature has been published.
We look forward to future amendments to this AOP with up-to-date information on other stressors, which will more clarify the linkage between inhibition of CN activity and impairment of TDAR.

Evidence for chemical initiation (Inhibition, Calcineurin Activity):
CN inhibitory activities (IC50) are shown in follows.
Tacrorimus: 0.4nM
Cyclosporin: 7nM
Pimecrolimus: 0.4 nM
Dodecylbenzene sulfonate 9.3 uM
Dibefurin: 44 uM
Gossypol: 17 uM
Ascomycin: 0.7 nM
1,5-dibenzoyloxymethyl-norcantharidin: 7 uM
Kaempferol: 51.3 uM

Regulatory relevance (Impairment, T-cell dependent antibody response):
The ICH S8 guideline, which covers immunosuppression of small molecule drugs, determines the need for immunotoxicity studies by comprehensively evaluating the findings of pharmacology, changes in the immune system in repeated-dose toxicity studies, and other factors using a Weight of Evidence approach. If there is concern about immunotoxicity, the presence or absence of immunotoxicity should be determined using an in vivo test system capable of assessing the functional changes of predicted immunotoxic target cells. If immunotoxicity is observed, additional studies including in vitro assays or clinical evaluation should be considered to assess the risk of immunotoxicity in humans. Because TDAR involves many immune cell populations, including T cells, B cells, and antigen-presenting cells, evaluation of TDAR is recommended when there is concern about immunotoxicity but the immunotoxic target cells are unclear. The S8 guidelines list KLH, SRBC, and tetanus toxin as antigens for TDAR.
The draft FDA immunotoxicity testing guidance (2020) covers immunosuppressive and immunostimulatory drugs and biologics; evaluating immunosuppressive drugs in the draft FDA guidance is similar to that in the S8 guideline, with in vivo TDAR assays recommended when toxic target cells are unknown. The draft guidance states that TDAR assays using KLH as an antigen have been established in mice, rats, dogs, minipigs, and cynomolgus monkeys, but the use of SRBC and tetanus toxin as antigens is also acceptable.
For the assessment for pesticides, US EPA OPPTS 870.7800 immunotoxicity testing guideline recommends TDAR using SRBC. The REACH guideline does not provide for immunotoxicity testing, but it provides triggers for conducting immunotoxicity testing.
The WHO/IPSS Immunotoxicity Risk assessment Guidance (2012) describes a strategy for assessing five categories of immunotoxicity risks, including immunosuppression. For risk assessment of immunosuppression, it calls for identification of immunosuppression risks, prediction of pathogenesis that may occur, and consideration of safety margins based on the WoE approach from human findings, infection resistance tests, immune function tests, general immune system assays, histopathological findings and organ weights in general toxicity studies, and hematological data.
The evaluation of immunotoxicity in F1 animals in the OECD Guidelines for Extended First Generation Reproductive and Developmental Toxicity Studies (TG443) requires that PFC and ELSA assays to measure primary IgM antibody production by TDAR using T-cell dependent antigens (SRBC, KLH, etc.) be performed. Furthermore, if changes are observed, the significance of the changes should be examined by comprehensively evaluating other data.
The outcomes of immunosuppression are susceptibility to infection and tumorigenesis, and the FDA guidance requires that immunosuppressive drugs be evaluated for carcinogenic risk using WoE approach based on the results of carcinogenicity and immunotoxicity studies. Meanwhile, the ICH S1B(R1) Draft Step 2 Guidelines for Carcinogenicity Testing calls for evaluation of carcinogenicity by WoE approach instead of rat carcinogenicity testing, because rodent carcinogenicity test models are less capable of detecting carcinogenicity. On the other hand, it is difficult to define susceptibility to infection as a measurable AO with a clear mechanism, because immune responses vary among pathogens. In fact, many immunotoxicity guidelines require that the risk of immunotoxicity be identified and assessed by evaluating immune functions.
It was difficult to define susceptibility to infection as an AO, so TDAR, which is recommended as an indicator of immunosuppresoin in many guidelines, was used as an AO. It is expected that several AOPs with TDARs as AOs will be developed, and based on these AOPs, it may be possible to develop an IATA to assess the risk of immunotoxicity characterized by TDARs.

Overall assessment:
Inhibition of CN might induce suppression of cytokines production from all the T helper cell subsets as well as other immune functions of other immune cells. Suppression of cell-mediated immunity is involved in the pharmacology of preventing hyper immune reactions such as rejection and GVHD, and treatment of autoimmune and allergic disorders such as psoriasis and atopic dermatitis. On the other hand, CN inhibition might induce immunosuppression-derived adverse outcomes. One of the effects is increased frequency and/or severity of infections. Compromised host might be related with impairment of multiple immune functions; however, impaired TDAR deems to be usually related. Moreover, TDAR is the frequently used measurable endpoint in immunotoxicity testing according the ICH S8 or US EPA OPPTS 870.7800 immunotoxicity testing guideline. Therefore, the present AOP focus on CN inhibition-induced impairment of TDAR.
When stressors bind to calcineurin-A (CnA) with immunophilin, CN phosphatase activity is inhibited. Immunophilins are composed of a family of highly conserved proteins that have the ability to bind immunosuppressive drugs. This interfere with the nuclear localization of NFAT, the substrate for CN. As a result, the formation of functional NFAT/ AP-1 complexes that bind at the site of IL-2 , IL-4 and other cytokine promoters in each of the T helper cell subsets is reduced, thereby suppressing production of these cytokines. Among the affected cytokines TDAR is impaired mainly by the suppression of production of IL-2 and IL-4, which affect the proliferation and differentiation of B-cells to lower TDAR. We have identified a number of key events (KEs) along this pathway, and based on these key event relationships (KERs), created an AOP for inhibition of CN activity leading to impaired TDAR.
Since each KE involving MIE and AO is quantifiable, and shows similar dose responses with the CNIs in vitro, this AOP is useful for understanding immunosuppression due to inhibition of CN activity. In addition, each KER is based on sufficient scientific evidence and exhibits no contradiction with dose responses of adjacent KEs.
Since CN/NFAT system is conserved among vast variety of species and the function in immune system is common in at least human and mice, this AOP might be applicable to many mammalian species, including humans and rodents.

Domain of applicability:
The proposed AOP regarding inhibition of CN activity leading to impaired TDAR is not dependent on life stage, sex, or age. Since tacrolimus (FK506) ointment (Protopic) is approved for pediatric atopic dermatitis, the MOA for immunosuppression appears to be applicable to all life stages. The applicable state is considered supported by the draft FDA guidance for immunotoxicology that was recently issued (2020) indicating that “example of immunotoxicology testing could included TDAR assay” to address the concern of immunotoxicity in offspring in juvenile animal studies.
Since FK506 or CsA-induced outcomes in humans are mimicked by similar responses in a variety of animal models including non-human primates and rodents, immunosuppression induced by inhibition of CN activity is considered to occur across a variety of mammalian species.
In addition to the drugs, it is known that CN activity is suppressed by alkeylbenzene sulfonate (dodecylbenzene sulfonate) extracted from an acrylonitrile butadiene rubber (Ito et al. 2013)., suggesting that the proposed AOP would be applicable to non-pharmacological agents.
For the chemicals such as pesticide, the TDAR assay is also recommended in the US EPA OPPTS 870.7800 immunotoxicity testing guideline.

Essentiality of the key events:
Essentiality is supported by several knockout animals as follows.
Stage | Essentiality | Evidence | Supported by literatures
MIE and later | CnA-KO mice | Strong | The CN molecule consists of two regions, CnA and CnB, of which CnA exhibits phosphatase activity. In CnA-KO mice, T-cell proliferation in response to ovalbumin stimulation is lower than that for wild-type mice and is not complemented by normal antibody producing cells. In addition, when stimulated with ovalbumin, CnA-KO mice produce less IFN-γ, IL‑2, and IL‑4 than wild-type mice. However, primary antibody response in CnA-KO mice is normal in response to TNP-ovalbumin, which means that CnA deficiency affects only T cell-dependent antibody response (TDAR) (Zhang et al. 1996).
KE1 and later | NFAT-KO mice | Strong | The following phenotypes are observed in NFAT-KO mice: moderate hyperproliferation with splenomegaly, moderately enhanced B- and T-cell responses, with bias towards Th2-cell response, decreased IFN-γ production in response to T-cell receptor (TCR) ligation, reduced proliferative responses by T cells, impaired repopulation of the thymus and lymphoid organs, impaired Th2- cell responses and IL-4 production, grossly impaired T-cell effector functions, profound defects in cytokine production and cytolytic activity, B-cell hyperactivity, impaired development of CD4 and CD8 single-positive cells, increased apoptosis of double-positive thymocytes, and mild hyperactivation of peripheral T cells. Therefore, the study of NFAT-KO mice shows that NFAT is involved in a wide range of immune responses, and some of these phenomenon are known to be regulated by CN. Suppression of T-cell-derived cytokines is noted both in CnA-knockout and NFAT-knockout mice, which indicates that the production of T-cell derived cytokines such as IL-2 and IL-4 is regulated by the CN-NFAT system (Macian, 2005).
Stressor | FKBP12-KO mice | Moderate | FK506 induces suppression of immune responses; however, there is no literature showing a relationship of a relationship between FKBP12 knockout and the immune system in the FKBP12-KO mouse model. Steric structure of FKBP12/FK506 complex is considered the key factor for inhibition of CN phosphatase activity, but not for the enzymatic activities of FKBP12.

Weight of evidence:
Biological Plausibility
T-cell functions are mainly regulated by the CN-NFAT system and suppression of CN activity in T cells is known to induce multiple types of immunosuppression, including T cell-dependent antibody response (TDAR).
Experiments with T cells indicate that TCR stimulation brings about increases in intracellular concentrations of Ca2+ that trigger CN activity, thereby inducing nuclear localization of substrate NFAT per dephosphorylation. The localized NFAT forms complexes with activator protein 1 (AP-1) at the promoter sites of the T‑cell cytokine genes and induces production of the cytokines.
CN phosphatase activity is known to be inhibited by the formation of immunophilin-CN inhibitor (CNI) complexes, such as CsA/cyclophilin complexes or FK506/FK506-binding protein (FKBP) 12 complexes. Immunophilins are a general class of proteins that exhibit peptidyl-propyl isomerase (PPIase) activity, but there is no similarity between amino-acid sequences of the two classes of immunophilins. The three-dimensional structures of immunophilin complexes are essential to the inhibition of CN phosphatase activity, even though their enzymatic activities are not.
It is also known that one of the effects on immune function when CNI forms complexes with its respective immunophilin and inhibits CN activity is the suppression of IL-2 and other T-cell derived cytokine production. It is further known that inhibition of CN leads to suppression of TDAR because IL‑2 and IL‑4 mainly promote the proliferation, class switching, differentiation, and maturation of B-cells.
Furthermore, CN-NFAT also exists in B‑cells and it has been reported that CNIs do suppress production of certain cytokines from them. At the time of our review of the literature, however, we did not find any reports of a direct effect of CN inhibition on B‑cells, such as changes in proliferation, class switching, differentiation, or maturation of B‑cells.
Also, although CN-NFAT is known to exist in dendritic cells, natural killer T (NKT) cells, and other types of cells in which it regulates the expression of IL-2 receptors, there are no reports of effects on the production of T cell-dependent antibodies due to CNI-induced alteration in expression of IL-2 receptors in these cells.
CN-NFAT system-mediated immunosuppression is well understood based on the pharmacology of some CNI drugs (mostly FK506 and Cs A); therefore, AOP of CN inhibition-induced suppression of TDAR is useful for prediction of CN-mediated immunotoxicity.
KER | KEup-KEdown | Evidence | Rationales supported by literatures
KER1 | CN inhibition to interference, NFAT nuclear translocation | Moderate | CN phosphatase activation through TCR stimulation dephosphorylates NFAT, thereby promoting nuclear localization of NFAT. CN phosphatase activity in T cells could be inhibited by CNI/immunophilin complexes, thus interfering with dephosphorylation and nuclear localization of NFAT. The known mechanisms for inhibition of CN phosphatase activity by FK506, CsA, or other CNIs are initiated by the formation of complexes with their respective immunophilin species. Immunophilins are general classes of proteins that exhibit PPlase activity, but modification of these functions is unrelated to inhibition of CN activity and thus thought to arise in the molecular structure of the complexes (Schreiber and Crabtree 1992, Liu et al. 1993, Bierer et al. 1993, Bram et al. 1993, Rao et al. 1997, Liu et al. 1991).
KER2 | Interference, nuclear localization NFAT to reduction, NFAT/AP-1 complex formation | Strong | CN activity dephosphorylates NFAT, thereby promoting its nuclear translocation. Nuclear-located NFAT binds with AP-1 at the promoter regions of the cytokine genes to promote T-cell cytokine production. Inhibition of dephosphorylation of NFAT by CNIs prevents nuclear export of NFAT and resultant binding with AP-1 at the promoter region of the T cell cytokine genes. NFAT has NLS and NES domains among and adjacent to the N-terminal region rich in SP motifs, and once the SP region is dephosphorylated, the NLS domain is exposed whereas the NES domain is covered, which leads to translocation of NFAT into the nucleus (Matsuda and Koyasu 2000). CNIs interference with the nuclear localization of NFAT in T cells leads to a reduction in the formation of NFAT/AP-1 complexes, thereby suppressing transcription of IL-2, IL-4, and a number of other cytokines (Maguire et al. 2013, Jain et al. 1992, Jain et al. 1993).
KER3 | Reduction, NFAT/AP-1 complex formation to suppression of IL-2 and IL-4 production | Strong | NFAT/AP-1 complexes bind to the promoter regions of the cytokine genes, which promotes production of cytokines in T cells. Of these cytokines, IL-2 and IL-4 have a major role in promoting proliferation, maturation and class-switching of B cells, and development of TDAR. Reduction of NFAT/AP-1 complex formation in the nucleus due to inhibition CN activity by CNIs suppresses production of T-cell derived cytokines, including IL-2 and IL-4. T-5224, a selective c-Fos/AP-1 inhibitor, inhibits the DNA-binding activity of AP-1 in primary murine T cells. T-5224 also inhibits CD25 (one of IL-2 receptors) up-regulation, IL-2 production, and c-Fos DNA-binding activity in mice (Yoshida et al. 2015). Dexamethasone represses the IL-2 mRNA induction. glucocorticoid-induced leucine zipper (GILZ) is one of the most prominent glucocorticoid-induced genes, and inhibited the induction of the NFAT reporter and interferes with the AP-1 component of the NFAT/AP-1 complex. GILZ also inhibits the IL-2 promoter (Mittelstadt et al. 2001). Ursolic acid suppressed activation of three immunoregulatory transcription factors NF-kB, NFAT and AP-1. Treatment of lymphocytes and CD4+ T cells with ursolic acid inhibited secretion of IL-2 and IL-4 cytokines. Treatment of CD4+ T cells with ursolic acid suppressed mRNA level of IL-2. Treatment of lymphocytes with ursolic acid inhibited the upregulation of CD25 expression on T cells (Checker et al. 2012).
KER4 | Suppression of IL-2 and IL-4 production to impaired TDAR | Strong | T cell-derived cytokines play important roles in TDAR. Among them, IL-2 promotes proliferation of B cells, and IL-4 affects maturation and class switching of B cells as well as proliferation. Inhibition of CN activity by CNIs is known to suppress production of multiple cytokine species from T cells. Of these cytokines and receptors, suppression of IL-2 and IL-4 production mainly leads to impairment of TDAR. Suppressed production of other cytokines due to inhibition of CN activity exhibits only minor effects, if any, on TDAR. CsA is known to be one of the calcineurin inhibitiors. CsA-treatment is reported to suppress the productions of IL-2 and IL-4 and result in reduced productions of antigen-specific IgM and IgG in cynomolgus monkeys (Gaida K. 2015). Dupilumab is known as anti-IL-4/13 receptor (IL-4/13R) antibody. Dupilumab (Dupixent) reduces productions of immunoglobulin (Ig) E and antigen specific IgG1 in mice (Sanofi K.K. 2018). It suggests that the blocking of IL-4 signaling by anti-IL-4/13R antibody results in the decrease in T cell dependent antibody production. Th2 cells produce cytokines including IL-4. Suplatast tosilate (IPD) is known as an inhibitor of the production of IL-4 and IL-5 in Th2 cells and reduces the production of antigen specific IgE in human cell culture and mice (Taiho Pharmaceutical 2013). These findings suggests that the reduction of IL-4 production by the inhibitor of Th2 cell cytokines results in reduced production of IgE and/or IgG1 through inhibitions of maturation, proliferation and class switching of B cells. IL-2 binds to IL-2 receptor (IL-2R) and acts on T cells. CD25 is one the of IL-2R. Basiliximab (Simulect) is known as anti-CD25 antibody. Basiliximab binds to IL-2R and blocks IL-2 signaling. Clinical transplantation study of basiliximab reveals decreases in rejections. On the other hand, basiliximab inhibits the activation of antigen specific T cells (Novartis Pharma 2016). FK506 and CsA suppress mRNA expression levels of cytokines in T cells including IL-2 and IL-4 that stimulate proliferation of B cells as well as B cell activation and class switching (Heidt et al, 2010).
Empirical Support
KER | KEup-KEdown | Evidence | Empirical support of KERs
KER1 | Inhibition, calcineurin activity leads to interference, nuclear localization of NFAT | Moderate | CN phosphatase activity is inhibited with IC50 values of 0.5 nM (FK506) and 5nM (CsA) after 1 hours treatment (Fruman et al.1992). Concentration-dependent reduction of in vitro nuclear localization of NFAT was evident at concentrations from 0.1 nM (Jurkat T cells) or 10nM (human CD4+ T cells) and up to 1 μM (1000 nM) under the conditions of 2 hours treatment of tacrolimus (Maguire et al. 2013). Interference with translocation of NFAT to the nucleus is also detected using gel mobility shift assay to test nuclear extracts and cytoplasmic extracts, in which the examined concentration of FK506 was 10ng/mL (Flanagan et al. 1991). CN phosphatase activity and nuclear translocation of NFAT seems to be suppressed by CNIs at the similar ranges of doses and reaction times of 1 to 2 hours.
KER2 | Interference, nuclear localization of NFAT leads to reduction, NFAT/AP-1 complex formation | Strong | Concentration-dependent reduction of in vitro nuclear localization of NFAT was evident at the concentration from 0.1 nM (Jurkat T cells) or 10nM (human CD4+ T cells) and up to 1 μM (1000 nM) under the conditions of 2 hours treatment (Maguire et al. 2013). Treatment of activated T cells with FK506 at 100ng/mL (124nM) or CsA at 500ng/mL (416nM) for 2 hours hinders the formation of functional NFAT/AP-1 in the nucleus (Flanagan et al. 1991). Gel mobility shift assays using Ar-5 human T cells stimulated with cross-linked anti-CD3 antibody showed that NFAT/AP-1 (cFos and Jun) complexes were found only in the nuclear extract with preexisting NFAT in the cytoplasm after T cell stimulation and that the NFAT/AP-1 complexes in the nucleus decreased after 2 hours treatment with CsA at 1µM (Jain et al. 1992). Decreased NFAT translocated to the nucleus, induced by FK506 at 100ng/mL (124nM) or CsA at 500ng/mL (416nM) after 2 hours treatment, hinders the formation of the functional NFAT/AP-1 complexes necessary to bind IL-2 promoters (Flanagan et al. 1991). NFAT/AP-1 complex formation was also reported to be inhibited by CNI (Rao et al. 1997). Quantitative data on NFAT/AP-1 complex formation in the nucleus is insufficient; however, inhibition of nuclear localization of NFAT and following NFAT/AP-1 complex formation in the nucleus are simultaneously detected by gel mobility shift assays at the concentration of FK506 within the range for inhibition of nuclear translocation of NFAT using imaging flowcytometry after 2 hours culture of T cells.
KER3 | Reduction, NFAT/AP-1 complex formation leads to suppression, IL-2 and IL-4 production | Moderate | In NFATp- and NFAT4-deficient mice, cultured splenocytes bound anti-CD3 for 48 h indicates decreased production of Th1 cytokine including IL-2 (Ranger et al. 1998). In purified T cells from male C57BL/6J mice, T-5224 (a selective c-Fos/AP-1 inhibitor) inhibits the DNA-binding activity of AP-1 and CD25 (one of IL-2 receptors) up-regulation at 80 μg/mL, and IL-2 production in a dose-dependent manner from 40 to 80 μg/mL (Yoshida et al. 2015). In splenic lymphocytes stimulated with concanavalin A for 24 h in C57BL/6 mice, ursolic acid suppressed products of NF-kB, NFAT and AP-1 at 5 μM for 4 h. Secretion of IL-2 and IL-4 was inhibited in lymphocytes stimulated with concanavalin A for 24 h at concentrations of 0.5, 1 and 5 μM of ursolic acid, and lymphocytes and CD4+ T cells stimulated with anti-CD3/anti-CD28 mAb for 24 h at concentration of 5 μM of ursolic acid. In CD4+ T cells stimulated with anti-CD3/anti-CD28 mAb for 24 h, ursolic acid suppressed mRNA level of IL-2 at 5 μM for 4 h. In lymphocytes stimulated with concanavalin A for 24 h, ursolic acid inhibited CD25 expression at 5 μM for 4 h (Checker et al. 2012). Gel mobility shift assay revealed that treatment of activated T cells with FK506 at 100ng/mL (124nM) or CsA at 500ng/mL (416nM) for 2 hours hinders NFAT nuclear translocation and following formation of NFAT/AP-1 complexes in the nucleus (Flanagan et al. 1991). Preceding NFAT nuclear localization after T cell activation is suppressed with FK506 at the dose range of 0.01nM (Jarkat T cells) or 10nM (CD4+ T cells) to 1µM (Maguire et al. 2013), and NFAT nuclear localization and NFAT/AP-1 complex formation is shown to be strongly related (Jain et al. 1992, Jain et al. 1993). In CD3/PMA-activated human T cells, FK506 suppressed production of IL-2, IL-4, and IFN-γ at the concentrations of 1.2 to 12.5 nM after 22 to 24 hours culture as well as inhibited expression of IL-2, IL-4, and IFN-γ mRNA at 10 nM (Dumont et al. 1998). Treatment with CsA completely eliminated detectable IL-2 release from 3A9 T cells co-cultured with antigen-bearing Ch27 B cells with an IC25 and IC50 for IL-2 production of 1.19 nM and 1.99 nM. Treatment with other immunosuppressant compounds (dexamethasone, azathioprine, methotrexate, benzo(a)pyrene and urethane) also resulted in decreased IL-2 release from stimulated 3A9 T cells at non-cytotoxic concentrations. Urethane, a weakly immunosuppressive chemical, was least potent in the assay, with an IC25 and IC50 for IL-2 secretion of 4.24 mM and 13.26 mM (D.M. Lehmann. et al. 2018). In female B6C3F1 mice, 1,2:5,6-dibenzanthracene exposure reduced production of IL-2 in spleen cell culture supernatants after in vitro stimulation with Concanavalin A or lipopolysaccharide (Donna, C. et al. 2010). Treatment with CsA at 50 mg/kg BID via oral gavage or 2C1.1 (a fully human anti-ORAI1 monoclonal antibody) at 25 mg/kg single IV resulted in reduction of IL-2, IL-4, IL-5, and IL-17 cytokine production from PMA/ionomycin stimulation of whole blood in the cynomolgus monkey (Kevin, G. et al. 2014). In male CD-1 mice, chronic psychosocial stress (types of social outcome occurred: residents becoming subordinates) reduced IL-2 release in response to keyhole limpet hemocyanine (Alessandro, B. et al. 2003). Therefore, concentration of CNI needed for inhibition of NFAT/AP-1 complex formation in the nucleus is higher than that for inhibition of IL-2 and IL-4 production. A time lag is found between the two KEs; 2 hours for KE2 and 22 to 48 hours for KE3.
KER4 | Suppression, IL-2 and IL-4 production leads to Impairment, T-cell dependent antibody response | Strong | Cynomolgus monkeys treated wth CsA at 50 mg/kg BID for 24 days suppression of IL-2, IL-4 and sheep red blood cell (SRBC)-specific IgM and IgG (Gaida K. 2015). In the allergen-induced pneumonia model in mice, dupilumab (anti-IL-4/13R antibody) reduced productions of IgE and antigen specific IgG1 at 25 mg/kg of twice weekly subcutaneous administration for 4weeks (Sanofi K.K. 2018). In mice immunized with dinitrophenyl antigen by i.p. injection, suplatast tosilate (an inhibitor of the production of cytokines such as IL-4 and IL-5 on Th2 cell) reduced productions of antigen specific IgE at 10, 20, 50 and 100 mg/kg of oral administration for 5 days (Taiho Pharmaceutical 2013). In human cell culture immunized with Japanese cedar antigen, suplatast tosilate reduced productions of antigen specific IgE at the concentration of 10 μg/mL for 10 days (Taiho Pharmaceutical 2013). 1,2:5,6-dibenzanthracene single adoministration suppressed production of IL-2 and total IgG antibody in mice at the dose levels of 3 and 30 mg/kg(Donna, C. et al. 2010). In male CD-1 mice, chronic psychosocial stress (types of social outcome occurred: residents becoming subordinates) for 21 days reduced IL-2 release in response to KLH (keyhole limpet hemocyanine) and decrease in anti-KLH IgG(Alessandro, B. et al. 2003). FK506 or CsA suppressed production of IL-2 in mouse mixed lymphocyte reaction (MLR) at 0.1 to 10 nM of FK506 and 10 to 100 nM of CsA as well as in human MLR at 0.1 to 10 nM of FK506 and 10 to 100 nM of CsA (Kino et al. 1987a). In CD3/phorbol 12-myristate-13-acetate-activated human T cells, FK506 suppressed production of IL-2, IL-4 and Interferon (IFN)-γ at the concentrations of 1.2 to 12.5 nM as well as inhibited expression of IL-2, IL-4 and IFN-γ mRNA at the concentrations of 10 nM. (Dumont et al. 1998). Rats were treated with FK506 for over four weeks and immunized with keyhole limpet hemocyanine (KLH), after which serum concentration of anti-KLH IgM and IgG reduced at the dose levels of 3 mg/kg/day (Ulrich et al. 2004). Mice were treated with FK506 or CsA for 4 days, and immunized with sheep red blood cells (SRBC), after which antigen-specific plaque-forming splenocytes were reduced at dose levels of 3.2, 10, 32 and 100 mg/kg of FK506 or 32 and 100 mg/kg of CsA (Kino et al. 1987b). After 9-day culture of B cells and non-pre-activated T cell stimulationwith FK506 or CsA, the levels of IgM and IgG in the culture supernatant were reduced at 0.3 and 1.0 ng/mL (0.37 and 1.24 nM) of FK506 or 50 and 100 ng/mL (41 and 83nM) of CsA (Heidt et al, 2010). After 4-day culture of SKW6.4 cells (IL-6-dependent IgM-secreting human B-cell line) and anti-CD3/CD28 stimulated PBMC culture supernatant with FK506 or CsA, the level of IgM in the culture supernatant was reduced at the concentrations of 0.01 to 100 ng/mL (0.01 to 124 nM) of FK506 or 0.1 to 1000 ng/mL (0.08 to 832 nM) of CsA (Sakuma et al, 2001). In vitro suppression of T-cell–derived cytokines and T-cell–dependent antibody production or antibody production after polyclonal T-cell stimulation showed similar dose responses to CNIs. Time gaps were found, however, between these two events, which showed earlier onset of cytokine production and delayed onset of antibody production.
Based on these findings of empirical support, each KE involving MIE and AO except for KE2 shows similar dose responses to the CNIs in vitro; however, culture time lag is noted, in that, 1 hour for MIE, 2 hours for KE1 and KE2, 22 to 24 hours for KE3 and more than days for AO.

Quantitative considerations:
KER1：
No literature is available showing a clear quantitative relationship between the inhibition of CN phosphatase activity and nuclear translocation of NFAT; however, the dose responses of CN phosphatase activity and nuclear translocation of NFAT to CNI deem to be the same.
KER2:
Gel mobility shift assay of activated T cells showed that NFAT/AP-1 complexes are only found in nuclear extract, which indicates a strong relationship between the nuclear translocation of NFAT and simultaneous complex formation with AP-1 in the nucleus. CNI treatment clearly suppresses the complex formation of nuclear located NFAT and AP-1 in the nucleus, which also shows the solid relationship between these adjacent two KEs although quantitative data on suppressed NFAT/AP-1 complex formation is insufficient (Flaganan W.M. et al. 1991).
KER3:
The quantitative relationship between the decreased formation of NFAT/AP-1 complexes and the production of IL2/IL-4 formation induced by CNIs has not been reported.
However, as mentioned in the empirical support, nuclear localization of NFAT is strongly related to NFAT/AP-1 complex formation in the nucleus based on the fact that these two events are detected simultaneously by gel mobility shift assay, and the dose responses of IL2/IL-4 production and nuclear translocation of NFAT inhibited by CNI are similar; therefore, dose ranges of CNI in the inhibitions of IL2/IL-4 production and NFAT/AP-1 complex formation in the nucleus might also be the same.
In addition, T-5224 and ursolic acid inhibit AP-1 DNA binding activity or production of NF-κB, NFAT and AP-1, respectively, and both suppress the IL-2 and/or IL-4 production with dose dependent manner including the doses of inhibiting NFAT-AP-1 system (Yoshida et al. 2015, Checker et al. 2012).
KER4:
Cynomolgus monkeys treated wth CsA at 50 mg/kg BID for 24 days suppression of IL-2, IL-4 and sheep red blood cell (SRBC)-specific IgM and IgG (Gaida K. 2015).
Inhibition of IL-4 production in mice treated with oral administration of suplatast tosilate suppresses antigen-specific IgE production in a dose-dependent manner (Taiho Pharmaceutical 2013). In the inhibition of IL-4 production in human cell culture by suplatast tosilate at the concentration of 10 μg/mL for 10 days, antigen specific IgE production was suppressed from 56 to 72% and IL-4 production was suppressed from 58 to 76% (Taiho Pharmaceutical 2013).
As for IL-2 and antibody production, in vitro T-cell-induced polyclonal B cell activation to produce antibody was inhibited with anti-IL-2 and anti-IL-2R antibodies. T (Owens T, 1991).
In the human T-B cell co-culture stimulated with anti-CD3 monoclonal antibody, CNIs of FK506 and CsA lowered the levels of T-cell cytokines including IL-2 and IL-4 and inhibited IgM and IgG productions with a dose-dependent manner (Heidt S. 2010).
These results show the quantitative relationships between the inhibition of IL-4 or IL-2 by specific antibodies or CNI and suppression of antibody production.

Potential applications:
The ICH S8 guideline, which covers immunosuppression of small molecule drugs, determines the need for immunotoxicity studies by comprehensively evaluating the findings of pharmacology, changes in the immune system in repeated-dose toxicity studies, and other factors using a Weight of Evidence approach. If there is concern about immunotoxicity, the presence or absence of immunotoxicity should be determined using an in vivo test system capable of assessing the functional changes of predicted immunotoxic target cells. If immunotoxicity is observed, additional studies including in vitro assays or clinical evaluation should be considered to assess the risk of immunotoxicity in humans. Because TDAR involves many immune cell populations, including T cells, B cells, and antigen-presenting cells, evaluation of TDAR is recommended when there is concern about immunotoxicity but the immunotoxic target cells are unclear. The S8 guidelines list KLH, SRBC, and tetanus toxin as antigens for TDAR.
The draft FDA immunotoxicity testing guidance (2020) covers immunosuppressive and immunostimulatory drugs and biologics; evaluating immunosuppressive drugs in the draft FDA guidance is similar to that in the S8 guideline, with in vivo TDAR assays recommended when toxic target cells are unknown. The draft guidance states that TDAR assays using KLH as an antigen have been established in mice, rats, dogs, minipigs, and cynomolgus monkeys, but the use of SRBC and tetanus toxin as antigens is also acceptable.
For the assessment for pesticides, US EPA OPPTS 870.7800 immunotoxicity testing guideline recommends TDAR using SRBC. The REACH guideline does not provide for immunotoxicity testing, but it provides triggers for conducting immunotoxicity testing.
The WHO/IPSS Immunotoxicity Risk assessment Guidance (2012) describes a strategy for assessing five categories of immunotoxicity risks, including immunosuppression. For risk assessment of immunosuppression, it calls for identification of immunosuppression risks, prediction of pathogenesis that may occur, and consideration of safety margins based on the WoE approach from human findings, infection resistance tests, immune function tests, general immune system assays, histopathological findings and organ weights in general toxicity studies, and hematological data.
The evaluation of immunotoxicity in F1 animals in the OECD Guidelines for Extended First Generation Reproductive and Developmental Toxicity Studies (TG443) requires that PFC and ELSA assays to measure primary IgM antibody production by TDAR using T-cell dependent antigens (SRBC, KLH, etc.) be performed. Furthermore, if changes are observed, the significance of the changes should be examined by comprehensively evaluating other data.
The outcomes of immunosuppression are susceptibility to infection and tumorigenesis, and the FDA guidance requires that immunosuppressive drugs be evaluated for carcinogenic risk using WoE approach based on the results of carcinogenicity and immunotoxicity studies. Meanwhile, the ICH S1B(R1) Draft Step 2 Guidelines for Carcinogenicity Testing calls for evaluation of carcinogenicity by WoE approach instead of rat carcinogenicity testing, because rodent carcinogenicity test models are less capable of detecting carcinogenicity. On the other hand, it is difficult to define susceptibility to infection as a measurable AO with a clear mechanism, because immune responses vary among pathogens. In fact, many immunotoxicity guidelines require that the risk of immunotoxicity be identified and assessed by evaluating immune functions.
In AOP154, it was difficult to define susceptibility to infection as an AO for the AOP154, so TDAR, which is recommended as an indicator of immunosuppresoin in many guidelines, was used as an AO. It is expected that several AOPs with TDARs as AOs will be developed, and based on these AOPs, it may be possible to develop an IATA to assess the risk of immunotoxicity characterized by TDARs.

References:
- Alessiani, M., Kusne, S., Martin, M., Jain, A., Abu-Elmagd, K., Moser, J., Todo, S., Fung, J. and Starzl, T. (1991). Transplantation proceedings 23 (1 Pt 2): 1501-3.
- Alessandro B, Paola S, Alberto E. Paneraic, Tiziana P,Paola Palanzaa and Stefano P(2003). Journal of Neuroimmunology 141: 58–64
- Antiga, E., Volpi, W., Torchia, D., Fabbri, P. and Caproni, M. (2011). Clinical and experimental dermatology 36 (3): 235-41.
- Beals, C.R., Clipstone, N.A., Ho, S.N. and Crabtree, G.R. (1997). Genes & development 11 (7): 824-34.
- Bhattacharyya, S., Deb, J., Patra, A.K., Thuy Pham, D.A., Chen, W., Vaeth, M., Berberich-Siebelt, F., Klein-Hessling, S., Lamperti, E.D., Reifenberg, K., Jellusova, J., Schweizer, A., Nitschke, L., Leich, E., Rosenwald, A., Brunner, C., Engelmann, S., Bommhardt, U., Avots, A., Müller, M.R., Kondo, E. and Serfling, E. (2011). The Journal of experimental medicine 208 (4): 823-39.
- Bierer, B.E., Holländer, G., Fruman, D. and Burakoff, S.J. (1993). Current opinion in immunology 5 (5): 763-73.
- Boussiotis, V.A., Nadler, L.M., Strominger, J.L. and Goldfeld, A.E. (1994).Proceedings of the National Academy of Sciences of the United States of America 91 (15): 7007-11.
- Bram, R.J., Hung, D.T., Martin, P.K., Schreiber, S.L. and Crabtree, G.R. (1993). Molecular and cellular biology 13 (8): 4760-9.
- Cameron, A.M., Nucifora, F.C. Jr., Fung, E.T., Livingston, D.J., Aldape, R.A., Ross, C.A. and Snyder, S.H. (1997). The Journal of biological chemistry 272 (44): 27582-8.
- Checker, R., Sandur, SK., Sharma, D., Patwardhan, RS., Jayakumar, S., Kohli, V., Sethi, G., Aggarwal, BB. and Sainis, KB. (2012). PLoS One. 7(2): e31318.
- Chung, B.H., Kim, K.W., Yu, J.H., Kim, B.M., Choi, B.S., Park, C.W., Kim, Y.S., Cho, M.L. and Yang, C.W. (2014). Transplant immunology 30 (4): 159-67.
- Cohan, V.L., Undem, B.J., Fox, C.C., Adkinson, N.F. Jr., Lichtenstein, L.M. and Schleimer, R.P. (1989). The American review of respiratory disease 140 (4): 951-4.
- Conboy, I.M., Manoli, D., Mhaiskar, V., and Jones, P.P. (1999). Proceedings of the National Academy of Sciences of the United States of America 96 (11):6324-9.
- Donna C. S, Matthew J. S and Kimber L. W Jr. (2010). Journal of Immunotoxicology, 7:3, 219-231
- Dumont, F.J., Staruch, M.J., Fischer, P., DaSilva, C. and Camacho, R. (1998). Journal of immunology 160 (6): 2579-89.
- Ekberg, H., Tedesco-Silva, H., Demirbas, A., Vítko, S., Nashan, B., Gürkan, A., Margreiter, R., Hugo, C., Grinyó, J.M., Frei, U., Vanrenterghem, Y., Daloze, P. and Halloran, P.F.; ELITE-Symphony Study. (2007). The New England journal of medicine 357 (25): 2562-75.
- Ekberg, H., Bernasconi, C., Tedesco-Silva, H., Vítko, S., Hugo, C., Demirbas, A., Acevedo, R.R., Grinyó, J., Frei, U., Vanrenterghem, Y., Daloze, P. and Halloran, P. (2009). American journal of transplantation 9 (8): 1876-85.
- Flanagan, W.M., Corthésy, B., Bram, R.J. and Crabtree, G.R. (1991). Nature 352 (6338): 803-7.
- Foletta, V.C., Segal, D.H. and Cohen, D.R. (1998). Journal of leukocyte biology 63 (2): 139-52.
- Fruman, D. A., Klee, C. B., Bierer, B. E. and Burakoff, S. J. (1992). Proceedings of the National Academy of Sciences of the United States of America. 89(9):3686-90.
- Fruman, D.A., Bierer, B.E., Benes, J.E., Burakoff, S.J., Austen, K.F. and Katz, H.R. (1995). Journal of immunology 154 (4): 1846-51.
- Fung, J., Abu-Elmagd, K., Jain, A., Gordon, R., Tzakis, A., Todo, S., Takaya, S., Alessiani, M., Demetris, A., Bronster, O., Martin, M., Mieles, L., Selby, R., Reyes, J., Doyle, H., Stieber, A., Casavilla, A. and Starzl, T. (1991). Transplantation proceedings 23 (6): 2977-83.
- Gaida K., Salimi-Moosavi H., Subramanian R., Almon V., Knize A., Zhang M., Lin F.F., Nguyen H.Q., Zhou L., Sullivan J.K., Wong M., McBride H.J. (2015). J Immunotoxicol 12:164-173.
- Glynne, R., Akkaraju, S., Healy, J.I., Rayner, J., Goodnow, C.C. and Mack, D.H. (2000). Nature 403 (6770): 672-6.
- Goldfeld, A.E., Flemington, E.K., Boussiotis, V.A., Theodos, C.M., Titus, R.G., Strominger, J.L. and Speck, S.H. (1992). Proceedings of the National Academy of Sciences of the United States of America 89 (24): 12198-201.
- Goldfeld, A. E., Tsai, E., Kincaid, R., Belshaw, P. J., Schrieber, S. L., Strominger, J. L. and Rao, A. (1994). Journal of experimental medicine. 180(2): 763-768.
- Heidt, S., Roelen, D. L., Eijsink, C., Eikmans, M., van Kooten, C., Claas, F. H. and Mulder, A. (2010). Clinical and experimental immunology. 159(2): 199-207.
- Hiroi, J., Sengoku, T., Morita, K., Kishi, S., Sato, S., Ogawa, T., Tsudzuki, M., Matsuda, H., Wada, A. and Esaki, K. (1998). Japanese journal of pharmacology. 76(2): 175-183.
- Hultsch, T., Albers, M. W., Schreiber, S.L. and Hohman, R. J. (1991). Proceedings of the national academic science of the United States of America. 14: 6229-6233.
- Imai, A., Sahara, H., Tamura, Y., Jimbow, K., Saito, T., Ezoe, K., Yotsuyanagi, T. and Sato, N. (2007). European journal of immunology. 37(7): 1730-1738.
- Ito N., Shibuguchi N., Ishikawa R., Tanaka S., Tokita Y., Nakajima-Shimada J., Hosaka K. (2013). Biosci Biotechnol Biochem. 77(5): 954-960
- Jain, J., McCaffrey, P. G., Valge-Archer, V. E. and Rao, A. (1992). Nature. 356(6372): 801-804.
- Jain, J., Miner, Z. and Rao, A. (1993). Journal of immunology. 151(2): 837-848.
- Jennings, C., Kusler, B. and Jones, P. P. (2009). Innate immunity. 15(2): 109-120.
- Kang, Y. J., Kusler, B., Otsuka, M., Hughes, M., Suzuki, N., Suzuki, S., Yeh, W. C., Akira, S., Han, J. and Jones, P. P. (2007). Journal of immunology. 179(7): 4598-4607.
- Kang, C. B., Hong, Y., Dhe-Paganon, S. and Yoon, H. S. (2008). Neurosignals. 16: 318-325.
- Kevin G, Hossein S, Raju S, Valerie A, Anna K, Ming Z, Fen-Fen L, Hung Q. N, Lei Z, John K. S, Min W and Helen J. M(2015). Journal of Immunotoxicology, 12:2, 164-173,
- Kim, T., Kim, N. and Kang, H. J. (2010). Journal of leukocyte biology. 88:1089-1097.
- Kino, T., Hatanaka, H., Miyata, S., Inamura, N., Nishiyama, M., Yajima, T., Goto, T., Okuhara, M., Kohsaka, M. and Aoki, H. (1987a). Journal of antibiotics. 40(9): 1256-1265.
- Kino, T., Hatanaka, H., Hashimoto, M., Nishiyama, M., Goto, T., Okuhara, M., Kohsaka, M., Aoki, H. and Imanaka, H. (1987b). Journal of antibiotics. 40(9): 1249-1255.
- Klee, C. B., Draetta, G. F. and Hubbard, M. J. (1988). Advances in enzymology and related areas of molecular biology. 61:149-200.
- Lee, Y. R., Yang, I. H., Lee, Y. H., Im, S. A., Song, S., Li, H., Han, K., Kim, K., Eo, S. K. and Lee, C. K. (2005). Blood. 105(10): 3951-3955.
- Lehmann, D.M., Williams, W.C. (2018). Toxicol In Vitro.53: 20–28.
- Liu, J., Farmer, J. D. Jr., Lane, W. S., Friedman, J., Weissman, I., and Schreiber, S. L. (1991). Cell. 66(4): 807-815.
- Liu, J., Albers, M. W., Wandless, T. J., Luan, S., Alberg, D. G., Belshaw, P. J., Cohen, P., MacKintosh, C., Klee, C. B. and Schreiber, S.L.. (1992). Biochemistry. 31(16):3896-901.
- Liu, J. (1993). Immunology today. 14(6): 290-305.
- Luster, M.I., and Rosenthal, G.J. (1993). Environmental Health Perspectives. 100: 219-36.
- Macian, F. (2005). Nature reviews. Immunology. 5(6): 472-84.
- Magari, K., Miyata, S., Ohkubo, Y., Mutoh, S. and Goto, T. (2003). British journal of pharmacology. 139: 927-934.
- Maguire O, Tornatore KM, O'Loughlin KL, Venuto RC and Minderman H. (2013). Cytometry A. 83(12):1096-104.
- Matsuda, S., Koyasu, S. (2000). Tanpakushitsu kakusan koso. 45(11): 1823-1831.
- Meingassner, J.G. and Stütz, A. (1992). Journal of investigative dermatology 98(6): 851-5
- Mittelstadt, PR. and Ashwell, JD. (2001). J Biol Chem. 276(31):29603-10.
- Nalesnik, MA., Todo, S., Murase, N., Gryzan, S., Lee, PH., Makowka, L., and Starzl, TE. (1987). Transplantation Proceedings 19(5 Suppl 6): 89-92.
- Panhans-Gross, A., Novak, N., Kraft, S., and Bieber, T. (2001). Journal of Allergy and Clinical Immunology 107(2): 345-52.
- Pirsch, JD., Miller, J., Deierhoi, MH., Vincenti, F., and Filo, RS. (1997). Transplantation 63(7): 977-83.
- Ranger, AM., Oukka, M., Rengarajan, J. and Glimcher, LH. (1998). Immunity. 9(5):627-35.
- Rao, A., Luo, C., and Hogan, PG. (1997). Annual Review of Immunology 15: 707-47.
- Roman D., Ulrich P., Paul G., Court P., Vit P., Kehren., Mahl A., (2004). Toxicology Letters 149: 133-140.
- Sakuma, S., Kato, Y., Nishigaki, F., Sasakawa, T., Magari, K., Miyata, S., Ohkubo, Y., and Goto, T. (2000). British Journal of Pharmacology 130(7): 1655-63.
- Sakuma, S., Higashi, Y., Sato, N., Sasakawa, T., Sengoku, T., Ohkubo, Y., Amaya, T., and Goto, T. (2001a). International Immunopharmacology 1(6): 1219-26.
- Sakuma, S., Kato, Y., Nishigaki, F., Magari, K., Miyata, S., Ohkubo, Y., and Goto, T. (2001b). International Immunopharmacology 1(4): 749-57.
- Sasakawa, Y., Sakuma, S., Higashi, Y., Sasakawa, T., Amaya, T., and Goto, T. (2000). European Journal of Pharmacology 403(3): 281-8.
- Sasaki, T., Nakamura, W., Inokuma, S., and Matsubara, E. (2015). Journal of Clinical Rheumatology Feb 3.
- Schreiber, SL., and Crabtree, GR. (1992). Immunology Today 13(4): 136-42.
- Serfling, E., Berberich-Siebelt, F., Chuvpilo, S., Jankevics, E., Klein-Hessling, S., Twardzik, T., and Avots, A., (2000). Biochimica et Biophysica Act 1498 (1): 1-18.
- Sieber M., Baumgrass R., (2009). Cell Commun Signal Oct 27;7:25
- Siekierka, JJ., Hung, SH., Poe, M., Lin, CS., and Sigal, NH. (1989a). Nature 341(6244): 755-57.
- Siekierka, JJ., Staruch, MJ., Hung, SH., and Sigal, NH. (1989b). Journal of immunology 143(5): 1580-3.
- Siekierka, JJ., Wiederrecht, G., Greulich, H., Boulton, D., Hung, SH., Cryan, J., Hodges, PJ., and Sigal, NH. (1990). Journal of Biological Chemistry 265(34): 21011-5.
- Sonoda, T., Takahara, S., Takahashi, K., Uchida, K., Ohshima, S., Toma, H., Tanabe, K., Yoshimura, N.; Japanese Tacrolimus Study Group. (2003). Transplantation 75(2): 199-204.
- Standaert, RF., Galat, A., Verdine, GL., and Schreiber, SL. (1990). Nature 346(6285): 671-4.
- Tamura, F., Masuhara, A., Sakaida, I., Fukumoto, E., Nakamura, T., and Okita, K. (1998). Journal of Gastroenterology and Hepatology 13(7): 703-8.
- Ulrich, P., Paul, G., Perentes, E., Mahl, A., and Roman D. (2004). Toxicology Letters 149(1-3): 123-31.
- Vacher-Coponat, H., Brunet, C., Moal, V., Loundou, A., Bonnet, E., Lyonnet, L., Ravet, S., Sampol-Manos, E., Sampol, J., Berland, Y., George, FD., and Paul, P. (2006). Transplantation 82(4): 558-66.
- Vandewalle, A., Tourneur, E., Bens, M., Chassin, C., and Werts, C. (2014). Cell Communication and Signaling 12: 8
- Weiwad, M., Edlich, F., Kilka ,S., Erdmann, F., Jarczowski, F., Dorn, M., Moutty, M.C. and Fischer, G. (2006). Biochemistry 45(51): 15776-84.
- Wicker, L.S., Boltz, R.C. Jr., Matt, V., Nichols. E.A., Peterson, L.B. and Sigal, N.H. (1990). European journal of immunology 20(10): 2277-83.
- Yoshida, T., Yamashita, K., Watanabe, M., Koshizuka, Y., Kuraya, D., Ogura, M., Asahi, Y., Ono, H., Emoto, S., Mizukami, T., Kobayashi, N., Shibasaki, S., Tomaru, U., Kamachi, H., Matsushita, M., Shiozawa, S., Hirono, S. and Todo, S. (2015). Am J Transplant. 15(10): 2565-75.
- Yoshimura, N., Matsui, S., Hamashima, T. and Oka, T. (1989). Transplantation 47(2): 356-9.
- Yoshino, T., Nakase, H., Honzawa, Y., Matsumura, K., Yamamoto, S., Takeda, Y., Ueno, S., Uza, N., Masuda, S., Inui, K. and Chiba, T. (2010). Inflammatory bowel disease. 16(12): 2022-33
- Zhang, B.W., Zimmer, G., Chen, J., Ladd, D., Li, E., Alt, F.W., Wiederrecht, G., Cryan, J., O'Neill, E.A., Seidman, C.E., Abbas, A.K. and Seidman, J.G.. (1996). Journal of experimental medicine 183(2): 413-20.
- Zhu, J. and McKeon, F. (1999). Nature. 398(6724): 256-60.
- de Paulis, A., Cirillo, R., Ciccarelli, A., de Crescenzo, G., Oriente, A. and Marone, G. (1991). Journal of immunology 147(12): 4278-85.
- de Paulis, A., Stellato, C., Cirillo, R., Ciccarelli, A., Oriente, A. and Marone, G. (1992). Journal of investigative dermatology 99(6): 723-8.
- van Dieren, J.M., Lambers, M.E.H., Kuipers, E.J., Samsom, J.N., van der Woude, C.J. and Nieuwenhuis, E.E.S. (2010). Digestive diseases and sciences 55(9): 2514-19.
- van Lierop, P.P., de Haar, C., Lindenbergh-Kortleve, D.J., Simons-Oosterhuis, Y., van Rijt, L.S., Lambrecht, B.N., Escher, J.C., Samsom, J.N. and Nieuwenhuis, E.E. (2010). Inflammatory bowel disease 16(3): 442-51.
- Maruho Co.,Ltd. (2014) Drug interview form Protopic ointment 0.1% Revised 16th edition.
- Astellas Pharma Inc. (2014) Drug interview form Prograf capsules 0.5mg, 1mg, 5mg, granules 0.2mg, 1mg. Revised 34th edition
- Astellas Pharma Inc. (2014) Drug interview form Prograf capsules 0.5 mg, 1 mg, 5 mg, granules 0.2 mg, 1 mg. Revised 34th edition
- Novartis Pharma K.K. (2016). Drug interview form Simulect i.v. injection 20 mg. 10th edition.
- Sanofi K.K. (2018) Drug interview form Dupixent subcutaneous injection 300 mg syringe. 2nd edition.
- Taiho Pharmaceutical Co.,Ltd. (2013) Drug interview form IPD capsule 50 and 100. Revised 5th edition.
- Fyjii Y., Gogi H., Takamura K., Sakuma A. and Goto T. Kisotorinsyo 31(8): 2693-2700 (in Japanese)
- Sengoku T., Morita K., Sato A., Sakuma S., Ogawa T., Hiroi J., Fujii T and Goto T. (1998) Folia Pharmacol. Jpn. (Nippon Yakurigaku Zasshi) 112, 221-232